# HB6 regulon (part 1 of 2)

Organism: Arabidopsis thaliana
Source: PlantRegMap

Targets (850):
- AT1G01150, Homeodomain-like protein with RING/FYVE/PHD-type zinc finger domain-containing protein: ChIP-seq (seedling)
- AT1G01225, NC domain-containing protein-like protein: ChIP-seq (seedling)
- CNX3 (AT1G01290), cofactor of nitrate reductase and xanthine dehydrogenase 3: ChIP-seq (seedling)
- AN (AT1G01510), NAD(P)-binding Rossmann-fold superfamily protein: ChIP-seq (seedling)
- AT1G01760, denosine deaminases acting on tRNA: ChIP-seq (seedling)
- KEA1 (AT1G01790), K+ efflux antiporter 1: ChIP-seq (seedling)
- ARFD1A (AT1G02440), ADP-ribosylation factor D1A: ChIP-seq (seedling)
- IMPA-6 (AT1G02690), importin alpha isoform 6: ChIP-seq (seedling)
- AT1G02990, uncharacterized protein: ChIP-seq (seedling)
- PSAD-2 (AT1G03130), photosystem I subunit D-2: ChIP-seq (seedling)
- 2A6 (AT1G03410), 2-oxoglutarate (2OG) and Fe(II)-dependent oxygenase superfamily protein: ChIP-seq (seedling)
- BARD1 (AT1G04020), breast cancer associated RING 1: ChIP-seq (seedling)
- CLE20 (AT1G05065), CLAVATA3/ESR-RELATED 20: ChIP-seq (seedling)
- 5PTASE13 (AT1G05630), Endonuclease/exonuclease/phosphatase family protein: ChIP-seq (seedling)
- AT1G05790, lipase class 3 family protein: ChIP-seq (seedling)
- AT1G05910, cell division cycle protein 48-related / CDC48-like protein: ChIP-seq (seedling)
- AT1G05970, RNA-binding (RRM/RBD/RNP motifs) family protein: ChIP-seq (seedling)
- AT1G06135, uncharacterized protein: ChIP-seq (seedling)
- AT1G06550, ATP-dependent caseinolytic (Clp) protease/crotonase family protein: ChIP-seq (seedling)
- AT1G06560, NOL1/NOP2/sun family protein: ChIP-seq (seedling)
- AT1G07160, Protein phosphatase 2C family protein: ChIP-seq (seedling)
- AT1G07170, PHF5-like protein: ChIP-seq (seedling)
- AT1G07310, Calcium-dependent lipid-binding (CaLB domain) family protein: ChIP-seq (seedling)
- RPL4 (AT1G07320), ribosomal protein L4: ChIP-seq (seedling)
- AT1G08210, Eukaryotic aspartyl protease family protein: ChIP-seq (seedling)
- PRA1.E (AT1G08770), prenylated RAB acceptor 1.E: ChIP-seq (seedling)
- CRT1b (AT1G09210), calreticulin 1b: ChIP-seq (seedling)
- AT1G09995, DNA repair DEAD helicase RAD3/XP-D subfamily protein: ChIP-seq (seedling)
- AT1G10417, RUN/FYVE domain protein: ChIP-seq (seedling)
- AT1G11560, Oligosaccharyltransferase complex/magnesium transporter family protein: ChIP-seq (seedling)
- AT1G11630, Tetratricopeptide repeat (TPR)-like superfamily protein: ChIP-seq (seedling)
- RBP45B (AT1G11650), RNA-binding (RRM/RBD/RNP motifs) family protein: ChIP-seq (seedling)
- RPF1 (AT1G12700), RNA processing FACTOR: ChIP-seq (seedling)
- AT1G12830, nucleolin: ChIP-seq (seedling)
- DET3 (AT1G12840), vacuolar ATP synthase subunit C (VATC) / V-ATPase C subunit / vacuolar proton pump C subunit (DET3): ChIP-seq (seedling)
- ST4C (AT1G13430), sulfotransferase 4C: ChIP-seq (seedling)
- AT1G13530, hypothetical protein (DUF1262): ChIP-seq (seedling)
- AT1G13540, hypothetical protein (DUF1262): ChIP-seq (seedling)
- AT1G13550, hypothetical protein (DUF1262): ChIP-seq (seedling)
- AT1G13730, Nuclear transport factor 2 (NTF2) family protein with RNA binding (RRM-RBD-RNP motifs) domain-containing protein: ChIP-seq (seedling)
- QUL1 (AT1G13860), QUASIMODO2 LIKE 1: ChIP-seq (seedling)
- AT1G14070: ChIP-seq (seedling)
- AT1G14130, 2-oxoglutarate (2OG) and Fe(II)-dependent oxygenase superfamily protein: ChIP-seq (seedling)
- AT1G14270, CAAX amino terminal protease family protein: ChIP-seq (seedling)
- PKS2 (AT1G14280), phytochrome kinase substrate 2: ChIP-seq (seedling)
- AT1G14330, Galactose oxidase/kelch repeat superfamily protein: ChIP-seq (seedling)
- RDR1 (AT1G14790), RNA-dependent RNA polymerase 1: ChIP-seq (seedling)
- scpl50 (AT1G15000), serine carboxypeptidase-like 50: ChIP-seq (seedling)
- AT1G15280, CASC3/Barentsz eIF4AIII binding protein: ChIP-seq (seedling)
- PWP2 (AT1G15440), periodic tryptophan protein 2: ChIP-seq (seedling)
- AT1G15530, Concanavalin A-like lectin protein kinase family protein: ChIP-seq (seedling)
- CENP-C (AT1G15660), centromere protein C: ChIP-seq (seedling)
- WAKL1 (AT1G16120), wall associated kinase-like 1: ChIP-seq (seedling)
- GAPCP-2 (AT1G16300), glyceraldehyde-3-phosphate dehydrogenase of plastid 2: ChIP-seq (seedling)
- ATKDSA2 (AT1G16340), Aldolase superfamily protein: ChIP-seq (seedling)
- UP6 (AT1G16730), uncharacterized protein: ChIP-seq (seedling)
- AT1G16740, Ribosomal protein L20: ChIP-seq (seedling)
- VHP2;2 (AT1G16780), Inorganic H pyrophosphatase family protein: ChIP-seq (seedling)
- AT1G16790, ribosomal protein-like protein: ChIP-seq (seedling)
- AT1G16930, F-box/RNI-like/FBD-like domains-containing protein: ChIP-seq (seedling)
- AT1G17450, B-block binding subunit of TFIIIC: ChIP-seq (seedling)
- ELF4-L4 (AT1G17455), ELF4-like 4: ChIP-seq (seedling)
- AT1G17520, Homeodomain-like/winged-helix DNA-binding family protein: ChIP-seq (seedling)
- TIM23-1 (AT1G17530), translocase of inner mitochondrial membrane 23: ChIP-seq (seedling)
- AT1G17620, Late embryogenesis abundant (LEA) hydroxyproline-rich glycoprotein family: ChIP-seq (seedling)
- AT1G18560, BED zinc finger and hAT dimerization domain-containing protein: ChIP-seq (seedling)
- AT1G18940, Nodulin-like / Major Facilitator Superfamily protein: ChIP-seq (seedling)
- FMO1 (AT1G19250), flavin-dependent monooxygenase 1: ChIP-seq (seedling)
- ATTRX4 (AT1G19730), Thioredoxin superfamily protein: ChIP-seq (seedling)
- DRT112 (AT1G20340), Cupredoxin superfamily protein: ChIP-seq (seedling)
- TIM17-1 (AT1G20350), translocase inner membrane subunit 17-1: ChIP-seq (seedling)
- AT1G20515, ncRNA: ChIP-seq (seedling)
- CDKB2;2 (AT1G20930), cyclin-dependent kinase B2;2: ChIP-seq (seedling)
- AT1G21070, Nucleotide-sugar transporter family protein: ChIP-seq (seedling)
- AT1G21580, Zinc finger C-x8-C-x5-C-x3-H type family protein: ChIP-seq (seedling)
- EMB1968 (AT1G21690), ATPase family associated with various cellular activities (AAA): ChIP-seq (seedling)
- AT1G23790, dicer-like protein (DUF936): ChIP-seq (seedling)
- GAMMA-ADAPTIN 1 (AT1G23900), gamma-adaptin 1: ChIP-seq (seedling)
- AT1G24145, uncharacterized protein: ChIP-seq (seedling)
- AT1G25375, Metallo-hydrolase/oxidoreductase superfamily protein: ChIP-seq (seedling)
- PFT1 (AT1G25540), phytochrome and flowering time regulatory protein (PFT1): ChIP-seq (seedling)
- AT1G26100, Cytochrome b561/ferric reductase transmembrane protein family: ChIP-seq (seedling)
- GRF12 (AT1G26480), general regulatory factor 12: ChIP-seq (seedling)
- AT1G26500, Pentatricopeptide repeat (PPR) superfamily protein: ChIP-seq (seedling)
- AT1G26762, uncharacterized protein: ChIP-seq (seedling)
- AT1G26773, uncharacterized protein: ChIP-seq (seedling)
- AT1G27180, disease resistance protein (TIR-NBS-LRR class): ChIP-seq (seedling)
- AT1G27330, Ribosome associated membrane protein RAMP4: ChIP-seq (seedling)
- AT1G27350, Ribosome associated membrane protein RAMP4: ChIP-seq (seedling)
- AT1G27385, phosphoribosylformylglycinamidine synthase: ChIP-seq (seedling)
- AT1G27420, Galactose oxidase/kelch repeat superfamily protein: ChIP-seq (seedling)
- APT1 (AT1G27450), adenine phosphoribosyl transferase 1: ChIP-seq (seedling)
- AT1G27480, alpha/beta-Hydrolases superfamily protein: ChIP-seq (seedling)
- RSL4 (AT1G27740), root hair defective 6-like 4: ChIP-seq (seedling)
- AT1G27890, Polynucleotidyl transferase, ribonuclease H-like superfamily protein: ChIP-seq (seedling)
- RLP4 (AT1G28340), receptor like protein 4: ChIP-seq (seedling)
- GRX480 (AT1G28480), Thioredoxin superfamily protein: ChIP-seq (seedling)
- AT1G28530, deneddylase: ChIP-seq (seedling)
- COR413IM1 (AT1G29395), COLD REGULATED 314 INNER MEMBRANE 1: ChIP-seq (seedling)
- MNS3 (AT1G30000), alpha-mannosidase 3: ChIP-seq (seedling)
- AT1G30630, Coatomer epsilon subunit: ChIP-seq (seedling)
- AT1G30640, Protein kinase family protein: ChIP-seq (seedling)
- AT1G30780, F-box associated ubiquitination effector family protein: ChIP-seq (seedling)
- AT1G31440, SH3 domain-containing protein: ChIP-seq (seedling)
- AT1G31750, proline-rich family protein: ChIP-seq (seedling)
- PUT1 (AT1G31820), Amino acid permease family protein: ChIP-seq (seedling)
- AT1G31935, ncRNA: ChIP-seq (seedling)
- IWS1 (AT1G32130), Transcription elongation factor (TFIIS) family protein: ChIP-seq (seedling)
- FdC2 (AT1G32550), 2Fe-2S ferredoxin-like superfamily protein: ChIP-seq (seedling)
- AT1G32780, GroES-like zinc-binding dehydrogenase family protein: ChIP-seq (seedling)
- AT1G33500, tropomyosin: ChIP-seq (seedling)
- AT1G34040, Pyridoxal phosphate (PLP)-dependent transferases superfamily protein: ChIP-seq (seedling)
- AT1G34360, translation initiation factor 3 (IF-3) family protein: ChIP-seq (seedling)
- GF14 PHI (AT1G35160), GF14 protein phi chain: ChIP-seq (seedling)
- AT1G35180, TRAM, LAG1 and CLN8 (TLC) lipid-sensing domain containing protein: ChIP-seq (seedling)
- MLP165 (AT1G35260), MLP-like protein 165: ChIP-seq (seedling)
- AT1G35330, RING/U-box superfamily protein: ChIP-seq (seedling)
- ACC2 (AT1G36180), acetyl-CoA carboxylase 2: ChIP-seq (seedling)
- AT1G44050, Cysteine/Histidine-rich C1 domain family protein: ChIP-seq (seedling)
- CYCA1;1 (AT1G44110), Cyclin A1;1: ChIP-seq (seedling)
- AT1G44820, Peptidase M20/M25/M40 family protein: ChIP-seq (seedling)
- AT1G44830, Integrase-type DNA-binding superfamily protein: ChIP-seq (seedling)
- AT1G45015, MD-2-related lipid recognition domain-containing protein: ChIP-seq (seedling)
- AT1G48510, Surfeit locus 1 cytochrome c oxidase biogenesis protein: ChIP-seq (seedling)
- RACK1B_AT (AT1G48630), receptor for activated C kinase 1B: ChIP-seq (seedling)
- PEX3 (AT1G48635), peroxin 3: ChIP-seq (seedling)
- AT1G49610, F-box family protein: ChIP-seq (seedling)
- ICK5 (AT1G49620), Cyclin-dependent kinase inhibitor family protein: ChIP-seq (seedling)
- AT1G49975, photosystem I reaction center subunit N: ChIP-seq (seedling)
- AT1G50110, D-aminoacid aminotransferase-like PLP-dependent enzymes superfamily protein: ChIP-seq (seedling)
- TRZ3 (AT1G52160), tRNAse Z3: ChIP-seq (seedling)
- AT1G52180, Aquaporin-like superfamily protein: ChIP-seq (seedling)
- AT1G52750, alpha/beta-Hydrolases superfamily protein: ChIP-seq (seedling)
- IAA6 (AT1G52830), indole-3-acetic acid 6: ChIP-seq (seedling)
- AT1G53163, membrane-associated kinase regulator: ChIP-seq (seedling)
- AT1G53340, Cysteine/Histidine-rich C1 domain family protein: ChIP-seq (seedling)
- AT1G53660, nodulin MtN21 /EamA-like transporter family protein: ChIP-seq (seedling)
- AT1G54010, GDSL-like Lipase/Acylhydrolase superfamily protein: ChIP-seq (seedling)
- AT1G54950, uncharacterized protein: ChIP-seq (seedling)
- AT1G55830, coiled-coil protein: ChIP-seq (seedling)
- AT1G56040, HEAT/U-box protein: ChIP-seq (seedling)
- AT1G56045, Ribosomal protein L41 family: ChIP-seq (seedling)
- AT1G56085, Cyclophilin: ChIP-seq (seedling)
- AT1G56165, ncRNA: ChIP-seq (seedling)
- AT1G56540, Disease resistance protein (TIR-NBS-LRR class) family: ChIP-seq (seedling)
- AT1G58070, WEB family protein: ChIP-seq (seedling)
- AT1G58590, ncRNA: ChIP-seq (seedling)
- BGLU4 (AT1G60090), beta glucosidase 4: ChIP-seq (seedling)
- AT1G60420, DC1 domain-containing protein: ChIP-seq (seedling)
- RECQ4B (AT1G60930), RECQ helicase L4B: ChIP-seq (seedling)
- AT1G60995, S3 self-incompatibility locus-linked pollen protein: ChIP-seq (seedling)
- AT1G61667, serine protease, putative (Protein of unknown function, DUF538): ChIP-seq (seedling)
- AT1G63290, Aldolase-type TIM barrel family protein: ChIP-seq (seedling)
- AT1G63390, flavin containing monooxygenase FMO GS-OX-like protein: ChIP-seq (seedling)
- AT1G63400, Pentatricopeptide repeat (PPR) superfamily protein: ChIP-seq (seedling)
- AT1G63580, Receptor-like protein kinase-related family protein: ChIP-seq (seedling)
- AT1G63860, Disease resistance protein (TIR-NBS-LRR class) family: ChIP-seq (seedling)
- AT1G64020, Serine protease inhibitor (SERPIN) family protein: ChIP-seq (seedling)
- CYP89A2 (AT1G64900), cytochrome P450, family 89, subfamily A, polypeptide 2: ChIP-seq (seedling)
- G-TMT (AT1G64970), gamma-tocopherol methyltransferase: ChIP-seq (seedling)
- PP2-A5 (AT1G65390), phloem protein 2 A5: ChIP-seq (seedling)
- AT1G66780, MATE efflux family protein: ChIP-seq (seedling)
- AT1G66830, Leucine-rich repeat protein kinase family protein: ChIP-seq (seedling)
- AT1G67105, ncRNA: ChIP-seq (seedling)
- AT1G67460, Minichromosome maintenance (MCM2/3/5) family protein: ChIP-seq (seedling)
- AT1G67470, Protein kinase superfamily protein: ChIP-seq (seedling)
- AT1G67540, uncharacterized protein: ChIP-seq (seedling)
- URE (AT1G67550), urease: ChIP-seq (seedling)
- AT1G67820, Protein phosphatase 2C family protein: ChIP-seq (seedling)
- AT1G67856, RING/U-box superfamily protein: ChIP-seq (seedling)
- AT1G67930, Golgi transport complex protein-like protein: ChIP-seq (seedling)
- POD1 (AT1G67960), POLLEN DEFECTIVE IN GUIDANCE-like protein: ChIP-seq (seedling)
- BBX27 (AT1G68190), B-box zinc finger family protein: ChIP-seq (seedling)
- AT1G68260, Thioesterase superfamily protein: ChIP-seq (seedling)
- AT1G68650, Uncharacterized protein family (UPF0016): ChIP-seq (seedling)
- AT1G68860, tRNA-Ile: ChIP-seq (seedling)
- AT1G69290, Pentatricopeptide repeat (PPR) superfamily protein: ChIP-seq (seedling)
- AT1G69520, S-adenosyl-L-methionine-dependent methyltransferases superfamily protein: ChIP-seq (seedling)
- AT1G69710, Regulator of chromosome condensation (RCC1) family with FYVE zinc finger domain-containing protein: ChIP-seq (seedling)
- AT1G70250, receptor serine/threonine kinase: ChIP-seq (seedling)
- AOAT2 (AT1G70580), alanine-2-oxoglutarate aminotransferase 2: ChIP-seq (seedling)
- AT1G70600, Ribosomal protein L18e/L15 superfamily protein: ChIP-seq (seedling)
- ABCB26 (AT1G70610), transporter associated with antigen processing protein 1: ChIP-seq (seedling)
- AT1G70640, octicosapeptide/Phox/Bem1p (PB1) domain-containing protein: ChIP-seq (seedling)
- AT1G70950, TPX2 (targeting protein for Xklp2) protein family: ChIP-seq (seedling)
- AT1G71070, Core-2/I-branching beta-1,6-N-acetylglucosaminyltransferase family protein: ChIP-seq (seedling)
- AT1G71450, Integrase-type DNA-binding superfamily protein: ChIP-seq (seedling)
- SERK1 (AT1G71830), somatic embryogenesis receptor-like kinase 1: ChIP-seq (seedling)
- SUC5 (AT1G71890), Major facilitator superfamily protein: ChIP-seq (seedling)
- ERO1 (AT1G72280), endoplasmic reticulum oxidoreductins 1: ChIP-seq (seedling)
- AT1G72500, inter alpha-trypsin inhibitor, heavy chain-like protein: ChIP-seq (seedling)
- AT1G72570, Integrase-type DNA-binding superfamily protein: ChIP-seq (seedling)
- AT1G72620, alpha/beta-Hydrolases superfamily protein: ChIP-seq (seedling)
- AT1G73050, Glucose-methanol-choline (GMC) oxidoreductase family protein: ChIP-seq (seedling)
- LPA3 (AT1G73060), Low PSII Accumulation 3: ChIP-seq (seedling)
- scpl3 (AT1G73280), serine carboxypeptidase-like 3: ChIP-seq (seedling)
- SARD1 (AT1G73805), Calmodulin binding protein-like protein: ChIP-seq (seedling)
- ENO1 (AT1G74030), enolase 1: ChIP-seq (seedling)
- AT1G74440, ER membrane protein, putative (DUF962): ChIP-seq (seedling)
- AT1G75880, SGNH hydrolase-type esterase superfamily protein: ChIP-seq (seedling)
- AT1G76210, DUF241 domain protein, putative (DUF241): ChIP-seq (seedling)
- FRS4 (AT1G76320), FAR1-related sequence 4: ChIP-seq (seedling)
- AT1G76630, Tetratricopeptide repeat (TPR)-like superfamily protein: ChIP-seq (seedling)
- COG0212 (AT1G76730), NagB/RpiA/CoA transferase-like superfamily protein: ChIP-seq (seedling)
- AT1G76740, uncharacterized protein: ChIP-seq (seedling)
- ADH1 (AT1G77120), alcohol dehydrogenase 1: ChIP-seq (seedling)
- AT1G77550, tubulin-tyrosine ligase: ChIP-seq (seedling)
- KOM (AT1G77860), Rhomboid-related intramembrane serine protease family protein: ChIP-seq (seedling)
- TPR12 (AT1G78120), Tetratricopeptide repeat (TPR)-like superfamily protein: ChIP-seq (seedling)
- TSD2 (AT1G78240), S-adenosyl-L-methionine-dependent methyltransferases superfamily protein: ChIP-seq (seedling)
- AT1G78280, transferases, transferring glycosyl groups: ChIP-seq (seedling)
- AT1G78460, SOUL heme-binding family protein: ChIP-seq (seedling)
- CYP708A3 (AT1G78490), cytochrome P450, family 708, subfamily A, polypeptide 3: ChIP-seq (seedling)
- emb1473 (AT1G78630), Ribosomal protein L13 family protein: ChIP-seq (seedling)
- AT1G78915, Tetratricopeptide repeat (TPR)-like superfamily protein: ChIP-seq (seedling)
- NADP-ME4 (AT1G79750), NADP-malic enzyme 4: ChIP-seq (seedling)
- TED3 (AT1G79810), Pex2/Pex12 N-terminal domain-containing protein / zinc finger (C3HC4-type RING finger) family protein: ChIP-seq (seedling)
- TMM (AT1G80080), Leucine-rich repeat (LRR) family protein: ChIP-seq (seedling)
- CBSX4 (AT1G80090), Cystathionine beta-synthase (CBS) family protein: ChIP-seq (seedling)
- PTAC17 (AT1G80480), plastid transcriptionally active 17: ChIP-seq (seedling)
- SAR3 (AT1G80680), SUPPRESSOR OF AUXIN RESISTANCE 3: ChIP-seq (seedling)
- BAT1 (AT2G01170), HXXXD-type acyl-transferase family protein: ChIP-seq (seedling)
- AT2G01260, hypothetical protein (DUF789): ChIP-seq (seedling)
- RPI2 (AT2G01290), ribose-5-phosphate isomerase 2: ChIP-seq (seedling)
- AT2G01410, NHL domain-containing protein: ChIP-seq (seedling)
- PAP7 (AT2G01880), purple acid phosphatase 7: ChIP-seq (seedling)
- SGR5 (AT2G01940), C2H2-like zinc finger protein: ChIP-seq (seedling)
- PP2-B1 (AT2G02230), phloem protein 2-B1: ChIP-seq (seedling)
- AT2G02700, Cysteine/Histidine-rich C1 domain family protein: ChIP-seq (seedling)
- AT2G02750, Pentatricopeptide repeat (PPR) superfamily protein: ChIP-seq (seedling)
- PKS1 (AT2G02950), phytochrome kinase substrate 1: ChIP-seq (seedling)
- AT2G04500, Cysteine/Histidine-rich C1 domain family protein: ChIP-seq (seedling)
- AT2G05812, ncRNA: ChIP-seq (seedling)
- SERK4 (AT2G13790), somatic embryogenesis receptor-like kinase 4: ChIP-seq (seedling)
- AT2G13960, Homeodomain-like superfamily protein: ChIP-seq (seedling)
- VSR3 (AT2G14740), vacuolar sorting receptor 3: ChIP-seq (seedling)
- AT2G15220, Plant basic secretory protein (BSP) family protein: ChIP-seq (seedling)
- SQN (AT2G15790), peptidyl-prolyl cis-trans isomerase / cyclophilin-40 (CYP40) / rotamase: ChIP-seq (seedling)
- AT2G15830, uncharacterized protein: ChIP-seq (seedling)
- AT2G16380, Sec14p-like phosphatidylinositol transfer family protein: ChIP-seq (seedling)
- AT2G16660, Major facilitator superfamily protein: ChIP-seq (seedling)
- AT2G17020, F-box/RNI-like superfamily protein: ChIP-seq (seedling)
- AT2G17030, F-box SKIP23-like protein (DUF295): ChIP-seq (seedling)
- AT2G17140, Pentatricopeptide repeat (PPR) superfamily protein: ChIP-seq (seedling)
- ATSERAT3;1 (AT2G17640), Trimeric LpxA-like enzymes superfamily protein: ChIP-seq (seedling)
- AT2G17670, Tetratricopeptide repeat (TPR)-like superfamily protein: ChIP-seq (seedling)
- TAF14 (AT2G18000), TBP-associated factor 14: ChIP-seq (seedling)
- AT2G18010, SAUR-like auxin-responsive protein family: ChIP-seq (seedling)
- AT2G18190, P-loop containing nucleoside triphosphate hydrolases superfamily protein: ChIP-seq (seedling)
- AT2G18200, uncharacterized protein: ChIP-seq (seedling)
- AT2G18340, late embryogenesis abundant domain-containing protein / LEA domain-containing protein: ChIP-seq (seedling)
- PNP-A (AT2G18660), plant natriuretic peptide A: ChIP-seq (seedling)
- AT2G19210, Leucine-rich repeat transmembrane protein kinase protein: ChIP-seq (seedling)
- AT2G19350, transmembrane protein (DUF872): ChIP-seq (seedling)
- AT2G19650, Cysteine/Histidine-rich C1 domain family protein: ChIP-seq (seedling)
- RPT2b (AT2G20140), AAA-type ATPase family protein: ChIP-seq (seedling)
- MUR3 (AT2G20370), Exostosin family protein: ChIP-seq (seedling)
- AT2G20562, taximin: ChIP-seq (seedling)
- AT2G20835, uncharacterized protein: ChIP-seq (seedling)
- AT2G20920, chaperone (DUF3353): ChIP-seq (seedling)
- AT2G21210, SAUR-like auxin-responsive protein family: ChIP-seq (seedling)
- AT2G21500, RING/U-box superfamily protein: ChIP-seq (seedling)
- RAB7A (AT2G21880), RAB GTPase homolog 7A: ChIP-seq (seedling)
- SKIP6 (AT2G21950), SKP1 interacting partner 6: ChIP-seq (seedling)
- AT2G22100, RNA-binding (RRM/RBD/RNP motifs) family protein: ChIP-seq (seedling)
- AT2G22120, RING/FYVE/PHD zinc finger superfamily protein: ChIP-seq (seedling)
- TPPE (AT2G22190), Haloacid dehalogenase-like hydrolase (HAD) superfamily protein: ChIP-seq (seedling)
- MIR405a (AT2G22668), ncRNA: ChIP-seq (seedling)
- CLF (AT2G23380), SET domain-containing protein: ChIP-seq (seedling)
- ACL (AT2G23600), acetone-cyanohydrin lyase: ChIP-seq (seedling)
- AT2G24130, Leucine-rich receptor-like protein kinase family protein: ChIP-seq (seedling)
- AT2G24290, ubiquitin-associated protein (DUF1068): ChIP-seq (seedling)
- AT2G24600, Ankyrin repeat family protein: ChIP-seq (seedling)
- AT2G24860, DnaJ/Hsp40 cysteine-rich domain superfamily protein: ChIP-seq (seedling)
- AT2G25355, PNAS-3-like protein: ChIP-seq (seedling)
- AT2G25610, ATPase, F0/V0 complex, subunit C protein: ChIP-seq (seedling)
- KCS10 (AT2G26250), 3-ketoacyl-CoA synthase 10: ChIP-seq (seedling)
- SCAB1 (AT2G26770), plectin-like protein: ChIP-seq (seedling)
- CYP705A9 (AT2G27010), cytochrome P450, family 705, subfamily A, polypeptide 9: ChIP-seq (seedling)
- AT2G27228: ChIP-seq (seedling)
- LHW (AT2G27230), transcription factor-like protein: ChIP-seq (seedling)
- AT2G28080, UDP-Glycosyltransferase superfamily protein: ChIP-seq (seedling)
- PUB12 (AT2G28830), armadillo/beta-catenin repeat protein: ChIP-seq (seedling)
- GSTU3 (AT2G29470), glutathione S-transferase tau 3: ChIP-seq (seedling)
- AtIPCS3 (AT2G29525), Inositol phosphorylceramide synthase 3: ChIP-seq (seedling)
- AT2G29670, Tetratricopeptide repeat (TPR)-like superfamily protein: ChIP-seq (seedling)
- CTF2B (AT2G29720), FAD/NAD(P)-binding oxidoreductase family protein: ChIP-seq (seedling)
- AT2G29770, Galactose oxidase/kelch repeat superfamily protein: ChIP-seq (seedling)
- U2B'' (AT2G30260), U2 small nuclear ribonucleoprotein B: ChIP-seq (seedling)
- AT2G30740, Protein kinase superfamily protein: ChIP-seq (seedling)
- SWAP70 (AT2G30880), Pleckstrin homology (PH) domain-containing protein: ChIP-seq (seedling)
- AT2G30945, ncRNA: ChIP-seq (seedling)
- AT2G31345, uncharacterized protein: ChIP-seq (seedling)
- AT2G31480, uncharacterized protein: ChIP-seq (seedling)
- AT2G31580, tRNAHis guanylyltransferase: ChIP-seq (seedling)
- PTAC18 (AT2G32180), plastid transcriptionally active 18: ChIP-seq (seedling)
- AT2G32200, cysteine-rich/transmembrane domain A-like protein: ChIP-seq (seedling)
- AT2G32560, F-box family protein: ChIP-seq (seedling)
- EMB2795 (AT2G32590), condensin complex subunit: ChIP-seq (seedling)
- RD20 (AT2G33380), Caleosin-related family protein: ChIP-seq (seedling)
- AT2G33847, uncharacterized protein: ChIP-seq (seedling)
- AT2G34580, cytomegalovirus UL139 protein: ChIP-seq (seedling)
- AT2G35140, DCD (Development and Cell Death) domain protein: ChIP-seq (seedling)
- GIK (AT2G35270), Putative AT-hook DNA-binding family protein: ChIP-seq (seedling)
- AT2G35640, Homeodomain-like superfamily protein: ChIP-seq (seedling)
- AT2G36350, Protein kinase superfamily protein: ChIP-seq (seedling)
- MAT3 (AT2G36880), methionine adenosyltransferase 3: ChIP-seq (seedling)
- ZFP10 (AT2G37740), zinc-finger protein 10: ChIP-seq (seedling)
- AT2G38160, uncharacterized protein: ChIP-seq (seedling)
- LP1 (AT2G38540), lipid transfer protein 1: ChIP-seq (seedling)
- AT2G38830, Ubiquitin-conjugating enzyme/RWD-like protein: ChIP-seq (seedling)
- AT2G39280, Ypt/Rab-GAP domain of gyp1p superfamily protein: ChIP-seq (seedling)
- PGP1 (AT2G39290), phosphatidylglycerolphosphate synthase 1: ChIP-seq (seedling)
- RCA (AT2G39730), rubisco activase: ChIP-seq (seedling)
- CYT1 (AT2G39770), Glucose-1-phosphate adenylyltransferase family protein: ChIP-seq (seedling)
- PP2C5 (AT2G40180), phosphatase 2C5: ChIP-seq (seedling)
- AT2G40480, WEB family protein (DUF827): ChIP-seq (seedling)
- WRKY54 (AT2G40750), WRKY DNA-binding protein 54: ChIP-seq (seedling)
- AT2G40860, protein kinase family protein / protein phosphatase 2C (PP2C) family protein: ChIP-seq (seedling)
- AT2G41090, Calcium-binding EF-hand family protein: ChIP-seq (seedling)
- AT2G41440, agamous-like MADS-box protein: ChIP-seq (seedling)
- GPT (AT2G41490), UDP-glcnac-adolichol phosphate glcnac-1-p-transferase: ChIP-seq (seedling)
- AT2G41600, Mitochondrial glycoprotein family protein: ChIP-seq (seedling)
- AT2G41610, uncharacterized protein: ChIP-seq (seedling)
- NTRC (AT2G41680), NADPH-dependent thioredoxin reductase C: ChIP-seq (seedling)
- AT2G41710, Integrase-type DNA-binding superfamily protein: ChIP-seq (seedling)
- AT2G41730, calcium-binding site protein: ChIP-seq (seedling)
- BRIZ1 (AT2G42160), zinc finger (ubiquitin-hydrolase) domain-containing protein: ChIP-seq (seedling)
- BZIP34 (AT2G42380), Basic-leucine zipper (bZIP) transcription factor family protein: ChIP-seq (seedling)
- AT2G42485, ncRNA: ChIP-seq (seedling)
- AT2G42510, survival motor neuron interacting protein: ChIP-seq (seedling)
- AT2G43220, Cysteine/Histidine-rich C1 domain family protein: ChIP-seq (seedling)
- AT2G43240, Nucleotide-sugar transporter family protein: ChIP-seq (seedling)
- AT2G43370, RNA-binding (RRM/RBD/RNP motifs) family protein: ChIP-seq (seedling)
- AT2G43375, ncRNA: ChIP-seq (seedling)
- AT2G43420, 3-beta hydroxysteroid dehydrogenase/isomerase family protein: ChIP-seq (seedling)
- UGT74F2 (AT2G43820), UDP-glucosyltransferase 74F2: ChIP-seq (seedling)
- AT2G44070, NagB/RpiA/CoA transferase-like superfamily protein: ChIP-seq (seedling)
- AT2G44510, CDK inhibitor P21 binding protein: ChIP-seq (seedling)
- AT2G44710, RNA-binding (RRM/RBD/RNP motifs) family protein: ChIP-seq (seedling)
- WRKY12 (AT2G44745), WRKY family transcription factor: ChIP-seq (seedling)
- AT2G45030, Translation elongation factor EFG/EF2 protein: ChIP-seq (seedling)
- cycp3;1 (AT2G45080), cyclin p3;1: ChIP-seq (seedling)
- AT2G45250, integral membrane hemolysin-III-like protein: ChIP-seq (seedling)
- AT2G45460, SMAD/FHA domain-containing protein: ChIP-seq (seedling)
- AT2G45500, AAA-type ATPase family protein: ChIP-seq (seedling)
- AT2G45920, U-box domain-containing protein: ChIP-seq (seedling)
- AT2G46290, Transducin/WD40 repeat-like superfamily protein: ChIP-seq (seedling)
- AT2G46300, Late embryogenesis abundant (LEA) hydroxyproline-rich glycoprotein family: ChIP-seq (seedling)
- CNGC12 (AT2G46450), cyclic nucleotide-gated channel 12: ChIP-seq (seedling)
- AT2G46495, RING/U-box superfamily protein: ChIP-seq (seedling)
- AT2G47090, zinc ion binding/nucleic acid binding protein: ChIP-seq (seedling)
- DUF6 (AT2G47230), agenet domain protein (DOMAIN OF UNKNOWN FUNCTION 724 6): ChIP-seq (seedling)
- AT2G47630, alpha/beta-Hydrolases superfamily protein: ChIP-seq (seedling)
- AT2G47830, Cation efflux family protein: ChIP-seq (seedling)
- AT3G01160, pre-rRNA-processing ESF1-like protein: ChIP-seq (seedling)
- AT3G01660, S-adenosyl-L-methionine-dependent methyltransferases superfamily protein: ChIP-seq (seedling)
- AGP11 (AT3G01700), arabinogalactan protein 11: ChIP-seq (seedling)
- AT3G01930, Major facilitator superfamily protein: ChIP-seq (seedling)
- RPK2 (AT3G02130), receptor-like protein kinase 2: ChIP-seq (seedling)
- AT3G02270, Trimeric LpxA-like enzyme: ChIP-seq (seedling)
- RTFL19 (AT3G02493), ROTUNDIFOLIA like 19: ChIP-seq (seedling)
- AT3G02630, Plant stearoyl-acyl-carrier-protein desaturase family protein: ChIP-seq (seedling)
- AT3G02820, zinc knuckle (CCHC-type) family protein: ChIP-seq (seedling)
- ZFN1 (AT3G02830), zinc finger protein 1: ChIP-seq (seedling)
- VTC4 (AT3G02870), Inositol monophosphatase family protein: ChIP-seq (seedling)
- AT3G03060, P-loop containing nucleoside triphosphate hydrolases superfamily protein: ChIP-seq (seedling)
- AT3G03130, lisH domain-like protein: ChIP-seq (seedling)
- AT3G03230, alpha/beta-Hydrolases superfamily protein: ChIP-seq (seedling)
- AT3G03240, alpha/beta-Hydrolases superfamily protein: ChIP-seq (seedling)
- AT3G03560, uncharacterized protein: ChIP-seq (seedling)
- AT3G03570, signal transducer, putative (DUF3550/UPF0682): ChIP-seq (seedling)
- RPS2 (AT3G03600), NB-ARC domain-containing disease resistance protein: ChIP-seq (seedling)
- AT3G04230, Ribosomal protein S5 domain 2-like superfamily protein: ChIP-seq (seedling)
- AT3G04780, PITH domain protein (DUF1000): ChIP-seq (seedling)
- DRT102 (AT3G04880), DNA-damage-repair/toleration protein (DRT102): ChIP-seq (seedling)
- AT3G04903, Defensin-like (DEFL) family protein: ChIP-seq (seedling)
- CYSD1 (AT3G04940), cysteine synthase D1: ChIP-seq (seedling)
- ACP1 (AT3G05020), acyl carrier protein 1: ChIP-seq (seedling)
- AT3G05130, paramyosin-like protein: ChIP-seq (seedling)
- RAD9 (AT3G05480), cell cycle checkpoint control protein family: ChIP-seq (seedling)
- AT3G05500, Rubber elongation factor protein (REF): ChIP-seq (seedling)
- CPA (AT3G05520), Subunits of heterodimeric actin filament capping protein Capz superfamily: ChIP-seq (seedling)
- SYP43 (AT3G05710), syntaxin of plants 43: ChIP-seq (seedling)
- NP3 (AT3G06030), NPK1-related protein kinase 3: ChIP-seq (seedling)
- AT3G06280, F-box associated ubiquitination effector family protein: ChIP-seq (seedling)
- MEE32 (AT3G06350), dehydroquinate dehydratase, putative / shikimate dehydrogenase: ChIP-seq (seedling)
- AT3G06480, DEAD box RNA helicase family protein: ChIP-seq (seedling)
- AT3G07000, Cysteine/Histidine-rich C1 domain family protein: ChIP-seq (seedling)
- emb1974 (AT3G07060), NHL domain-containing protein: ChIP-seq (seedling)
- AT3G07590, Small nuclear ribonucleoprotein family protein: ChIP-seq (seedling)
- AT3G07950, rhomboid protein-like protein: ChIP-seq (seedling)
- AT3G09060, Pentatricopeptide repeat (PPR) superfamily protein: ChIP-seq (seedling)
- AT3G09430, peptide transporter family protein: ChIP-seq (seedling)
- MCM8 (AT3G09660), minichromosome maintenance 8: ChIP-seq (seedling)
- APEM9 (AT3G10572), 3-phosphoinositide-dependent protein kinase-1: ChIP-seq (seedling)
- CAT7 (AT3G10600), cationic amino acid transporter 7: ChIP-seq (seedling)
- NUP1 (AT3G10650), nuclear pore complex protein: ChIP-seq (seedling)
- RLP35 (AT3G11080), receptor like protein 35: ChIP-seq (seedling)
- AT3G11110, RING/U-box superfamily protein: ChIP-seq (seedling)
- ELO1 (AT3G11220), Paxneb protein-like protein: ChIP-seq (seedling)
- AT3G11402, Cysteine/Histidine-rich C1 domain family protein: ChIP-seq (seedling)
- scpl16 (AT3G12220), serine carboxypeptidase-like 16: ChIP-seq (seedling)
- AT3G12870, uncharacterized protein: ChIP-seq (seedling)
- AT3G12910, NAC (No Apical Meristem) domain transcriptional regulator superfamily protein: ChIP-seq (seedling)
- ABCC7 (AT3G13100), multidrug resistance-associated protein 7: ChIP-seq (seedling)
- AT3G13500, uncharacterized protein: ChIP-seq (seedling)
- AT3G14160, 2-oxoglutarate-dependent dioxygenase family protein: ChIP-seq (seedling)
- SRF7 (AT3G14350), STRUBBELIG-receptor family 7: ChIP-seq (seedling)
- CYP72A8 (AT3G14620), cytochrome P450, family 72, subfamily A, polypeptide 8: ChIP-seq (seedling)
- AT3G14750, structural maintenance of chromosomes domain protein: ChIP-seq (seedling)
- AT3G15358, uncharacterized protein: ChIP-seq (seedling)
- AT3G15530, S-adenosyl-L-methionine-dependent methyltransferases superfamily protein: ChIP-seq (seedling)
- FAD5 (AT3G15850), fatty acid desaturase 5: ChIP-seq (seedling)
- PDX1.2 (AT3G16050), pyridoxine biosynthesis 1.2: ChIP-seq (seedling)
- EMB2083 (AT3G16290), AAA-type ATPase family protein: ChIP-seq (seedling)
- AT3G16530, Legume lectin family protein: ChIP-seq (seedling)
- AT3G17900, heat-inducible transcription repressor: ChIP-seq (seedling)
- AT3G18320, F-box and associated interaction domains-containing protein: ChIP-seq (seedling)
- AT3G18860, transducin family protein / WD-40 repeat family protein: ChIP-seq (seedling)
- ATHXK4 (AT3G20040), Hexokinase: ChIP-seq (seedling)
- CYP705A19 (AT3G20100), cytochrome P450, family 705, subfamily A, polypeptide 19: ChIP-seq (seedling)
- CYP705A20 (AT3G20110), cytochrome P450, family 705, subfamily A, polypeptide 20: ChIP-seq (seedling)
- CYP705A22 (AT3G20130), cytochrome P450, family 705, subfamily A, polypeptide 22: ChIP-seq (seedling)
- AT3G20150, Kinesin motor family protein: ChIP-seq (seedling)

Regulator gene: AT2G22430, homeobox protein 6
